EC 4.2.1.22: cystathionine beta-synthase (BRENDA) (part 6 of 6)
Reaction: L-serine + L-homocysteine = L-cystathionine + H2O

Nakabayashi, M.; Shibata, N.; Ishido-Nakai, E.; Kanagawa, M.; Iio, Y.; Komori, H.; Ueda, Y.; Nakagawa, N.; Kuramitsu, S.; Higuchi, Y. Crystal structure of a hypothetical protein, TTHA0829 from Thermus thermophilus HB8, composed of cystathionine-beta-synthase (CBS) and aspartate-kinase chorismate-mutase tyrA (ACT) domains (2016), Extremophiles, 20, 275-282 .
Organisms: Thermus thermophilus
Protein: TTHA0829 (Q5SK23) (protein is composed of cystathionine beta-synthase (CBS) and aspartate kinase chorismate mutase tyrA (ACT) domains)
Expression: up-regulated (expression is elevated in the latter half of logarithmic growth phase)
Subunits: x * 22754, calculated from sequence
Crystal structure: to 2.45 A resolution, space group P6222. Enzyme display tetrameric structure with several inter-domain interactions

Saha, S.; Chakraborty, P.K.; Xiong, X.; Dwivedi, S.K.; Mustafi, S.B.; Leigh, N.R.; Ramchandran, R.; Mukherjee, P.; Bhattacharya, R. Cystathionine beta-synthase regulates endothelial function via protein S-sulfhydration (2016), FASEB J., 30, 441-456 .
Organisms: Homo sapiens
Function: physiological function (the loss of CBS function in endothelial cells leads to a significant down-regulation of cellular hydrogen sulfide by 50% and of glutathione by 40%. Silencing CBS in endothelial cells compromises phenotypic and signaling responses to the vascular endothelial growth factor)

Chakraborty, P.K.; Murphy, B.; Mustafi, S.B.; Dey, A.; Xiong, X.; Rao, G.; Naz, S.; Zhang, M.; Yang, D.; Dhanasekaran, D.N.; Bhattacharya, R.; Mukherjee, P. Cystathionine beta-synthase regulates mitochondrial morphogenesis in ovarian cancer (2018), FASEB J., 32, 4145-4157 .
Organisms: Homo sapiens
Function: physiological function (cystathionine beta-synthase reprograms mitochondrial morphogenesis in ovarian cancer cells by selectively regulating the stability of mitofusin MFN2. Clinically, high expression of both CBS and MFN2 implicates poor overall survival of ovarian cancer patients, and a significant association between CBS andMFN2 expression exists in individual patients in the same data set. The silencing of CBS by siRNA or its inhibition of creates oxidative stress that activates JNK. Activated JNK phosphorylates MFN2 to recruit homologous to the E6-AP carboxyl terminus' domain-containing ubiquitin E3 ligase for its degradation via the ubiquitin-proteasome system. In CBS-silenced orthotopic xenograft tumor tissues,MFN2 but notMFN1 is selectively downregulated)

Devi, S.; Abdul Rehman, S.A.; Tarique, K.F.; Gourinath, S.; FEBS J. 284, 3862-3880 (2017) Structural characterization and functional analysis of cystathionine beta-synthase an enzyme involved in the reverse transsulfuration pathway of Bacillus anthracis
Organisms: Bacillus anthracis
Protein: A0A1J9VES8 (enzyme shows activities of both EC 4.2.1.22 and 2.5.1.47)
Substrates and products: L-cysteine + H2O -> L-serine + H2S; L-cysteine + L-homocysteine -> L-cystathionine + H2S; no substrate: L-serine; O-acetyl-L-serine -> L-cysteine + acetate; O-acetyl-L-serine + H2S -> L-cysteine + acetic acid
Cofactors: pyridoxal 5'-phosphate (cofactor is highly flexible due to the active site being wide open)
KM: 0.32 mM for L-homocysteine (wild-type, production of H2S, pH 8.2, 37°C); 1.51 mM for L-homocysteine (mutant E220R, pH 8.2, 37°C); 2.73 mM for L-homocysteine (wild-type, pH 8.2, 37°C); 3.59 mM for L-homocysteine (mutant A72S, pH 8.2, 37°C)
kcat: 3.38 s-1 for L-homocysteine (wild-type, production of H2S, pH 8.2, 37°C); 5.74 s-1 for L-homocysteine (mutant E220R, pH 8.2, 37°C); 8.39 s-1 for L-homocysteine (wild-type, pH 8.2, 37°C); 10.91 s-1 for L-homocysteine (mutant A72S, pH 8.2, 37°C)
kcat/KM: 3.04 mM-1 s-1 for L-homocysteine (mutant A72S, pH 8.2, 37°C); 3.06 mM-1 s-1 for L-homocysteine (wild-type, pH 8.2, 37°C); 3.83 mM-1 s-1 for L-homocysteine (mutant E220R, pH 8.2, 37°C); 10.56 mM-1 s-1 for L-homocysteine (wild-type, production of H2S, pH 8.2, 37°C)
Variants: A72S (mutant produces more H2S than wild-type); E220R (not able to release H2S)
Subunits: x * 31400, SDS-PAGE
Crystal structure: to 2.2 A resolution

Pey, A.L.; Martinez-Cruz, L.A.; Kraus, J.P.; Majtan, T. Oligomeric status of human cystathionine beta-synthase modulates AdoMet binding (2016), FEBS Lett., 590, 4461-4471 .
Organisms: Homo sapiens
Protein: CBS (P35520)
Variants: D198V (pathogenic mutation, no impact on specific activity and response to AdoMet); D444N (pathogenic mutation, increased basal activity); E201S (mutation leads to permanent activation of enzyme); removal of the loop of residues 516-525 functionally eliminates the high affinity sites responsible for kinetic stabilization of the full-length enzyme and yields a dimeric AdoMet-inducible enzyme, in which kinetic stabilization is now exerted by AdoMet binding to the remaining low affinity sites; R125Q (pathogenic mutation, no impact on specific activity and response to AdoMet); S466L (pathogenic mutation, increased basal activity)
Thermal stability: 51.2 °C (wild-type, melting temperature, regulatory domains); 67 °C (wild-type, melting temperature, catalytic domains)

Sen, S.; Kawahara, B.; Gupta, D.; Tsai, R.; Khachatryan, M.; Roy-Chowdhuri, S.; Bose, S.; Yoon, A.; Faull, K.; Farias-Eisner, R.; Chaudhuri, G. Role of cystathionine beta-synthase in human breast cancer (2015), Free Radic. Biol. Med., 86, 228-238 .
Organisms: Homo sapiens
Source tissue: Hs-578T cell; MCF-10A cell; MCF-7 cell; MDA-MB-468 cell
Application: medicine (breast cancer patient-derived tissues and breast cancer cells exhibit significantly increased levels of CBS when compared with their normal counterparts, associated with increased levels of H2S and cystathionine. Silencing of CBS in breast cancer cells causes a significant decrease in the levels of H2S and cystathionine but does not affect the growth of these cells per se, in in vitro cultures. CBS-silenced cells exhibit significantly reduced growth in the presence of activated macrophages and in xenograft models, associated with an increase in the steady state levels of reactive aldehyde-derived protein adducts)

Prabhudesai, S.; Koceja, C.; Dey, A.; Eisa-Beygi, S.; Leigh, N.; Bhattacharya, R.; Mukherjee, P.; Ramchandran, R. Cystathionine beta-synthase is necessary for axis development in vivo (2018), Front. Cell Dev. Biol., 6, 14 .
Organisms: Danio rerio
Function: physiological function (isoform Cbsb is responsible for anterior-posterior axis development, and Cbsa function is redundant. Cbsb loss of function fish embryos show shortened and bent axis, along with less H2S and more homocysteine)
Source tissue: embryo (wide expression pattern for isoforms Cbsa and Cbsb primarily along the embryonic axis of the developing embryo)

Mendes, M.I.; Santos, A.S.; Smith, D.E.; Lino, P.R.; Colaco, H.G.; de Almeida, I.T.; Vicente, J.B.; Salomons, G.S.; Rivera, I.; Blom, H.J.; Leandro, P. Insights into the regulatory domain of cystathionine beta-synthase characterization of six variant proteins (2014), Hum. Mutat., 35, 1195-1202 .
Organisms: Homo sapiens
Protein: CBS (P35520)
Substrates and products: L-serine + L-homocysteine -> L-cystathionine + H2O
Activators (+): S-adenosyl-L-methionine (half-activation of wild-type at 0.0258 mM, mutant D444N 1.234 mM, mutant S500L 0.063 mM, respectively)
Inhibitors (-): L-homocysteine
Ki: 3.9 mM for L-homocysteine (mutant K523Sfs?18, 37°C, pH not specified in the publication); 7.7 mM for L-homocysteine (mutant P427L, 37°C, pH not specified in the publication); 12 mM for L-homocysteine (mutant V449G, 37°C, pH not specified in the publication); 12.8 mM for L-homocysteine (mutant L540Q, 37°C, pH not specified in the publication); 12.8 mM for L-homocysteine (wild-type, 37°C, pH not specified in the publication); 13.4 mM for L-homocysteine (mutant D444N, 37°C, pH not specified in the publication); 27.8 mM for L-homocysteine (mutant S500L, 37°C, pH not specified in the publication)
KM: 0.29 mM for L-homocysteine (wild-type, 37°C, pH not specified in the publication); 0.31 mM for L-homocysteine (mutant K523Sfs?18, 37°C, pH not specified in the publication); 0.32 mM for L-homocysteine (mutant S500L, 37°C, pH not specified in the publication); 0.35 mM for L-homocysteine (mutant V449G, 37°C, pH not specified in the publication); 0.4 mM for L-homocysteine (mutant D444N, 37°C, pH not specified in the publication); 0.47 mM for L-homocysteine (mutant L540Q, 37°C, pH not specified in the publication); 0.69 mM for L-homocysteine (mutant P427L, 37°C, pH not specified in the publication); 1.9 mM for L-serine (mutant L540Q, 37°C, pH not specified in the publication); 2 mM for L-serine (mutant P427L, 37°C, pH not specified in the publication); 2.1 mM for L-serine (mutant S500L, 37°C, pH not specified in the publication); 2.7 mM for L-serine (mutant V449G, 37°C, pH not specified in the publication); 2.9 mM for L-serine (mutant D444N, 37°C, pH not specified in the publication); 3.6 mM for L-serine (wild-type, 37°C, pH not specified in the publication); 3.7 mM for L-serine (mutant K523Sfs?18, 37°C, pH not specified in the publication)
kcat/KM: 0.34 mM-1 s-1 for L-serine (wild-type, 37°C, pH not specified in the publication); 0.46 mM-1 s-1 for L-serine (mutant D444N, 37°C, pH not specified in the publication); 0.71 mM-1 s-1 for L-serine (mutant K523Sfs?18, 37°C, pH not specified in the publication); 0.83 mM-1 s-1 for L-serine (mutant V449G, 37°C, pH not specified in the publication); 1.06 mM-1 s-1 for L-serine (mutant S500L, 37°C, pH not specified in the publication); 1.93 mM-1 s-1 for L-serine (mutant P427L, 37°C, pH not specified in the publication); 2.8 mM-1 s-1 for L-homocysteine (mutant D444N, 37°C, pH not specified in the publication); 3 mM-1 s-1 for L-homocysteine (wild-type, 37°C, pH not specified in the publication); 3.61 mM-1 s-1 for L-serine (mutant L540Q, 37°C, pH not specified in the publication); 4.71 mM-1 s-1 for L-homocysteine (mutant V449G, 37°C, pH not specified in the publication); 4.82 mM-1 s-1 for L-homocysteine (mutant S500L, 37°C, pH not specified in the publication); 5.22 mM-1 s-1 for L-homocysteine (mutant K523Sfs?18, 37°C, pH not specified in the publication); 5.23 mM-1 s-1 for L-homocysteine (mutant P427L, 37°C, pH not specified in the publication); 11 mM-1 s-1 for L-homocysteine (mutant L540Q, 37°C, pH not specified in the publication)
Variants: D444N (about 95% of wild-type activity, increase in the basal enzymatic activity in presence of pyridoxal 5'-phosphate); K523Sfs?18 (enzymatic function of the variants is not impaired, increase in the basal enzymatic activity in presence of pyridoxal 5'-phosphate); L540Q (enzymatic function of the variants is not impaired, increase in the basal enzymatic activity in presence of pyridoxal 5'-phosphate); P427L (enzymatic function of the variants is not impaired. Mutant lacks activation by S-adenosyl-L-methionine, but binds it at low level and shows an increase in the basal enzymatic activity in presence of pyridoxal 5'-phosphate); S500L (about 71% of wild-type activity. Mutant lacks activation by S-adenosyl-L-methionine, but binds it at low level and shows an increase in the basal enzymatic activity in presence of pyridoxal 5'-phosphate); V449G (enzymatic function of the variants is not impaired, increase in the basal enzymatic activity in presence of pyridoxal 5'-phosphate)
Molecular weight: 250000 Da (dynamic light scattering)

Hirata, Y.; Funato, Y.; Takano, Y.; Miki, H. Mg2+-dependent interactions of ATP with the cystathionine-beta-synthase (CBS) domains of a magnesium transporter (2014), J. Biol. Chem., 289, 14731-14739 .
Organisms: Mus musculus
Protein: Cnnm2 (Q3TWN3)
Function: physiological function (deletion mutants of conserved domain protein/cyclin M Mg2+ transporter CNNM2, lacking the CBS domains, are unable to promote Mg2+ efflux. The CBS domains of CNNM2 bind to ATP in a Mg2+-dependent manner)
Variants: T568I (substitution of amino acid residue in the CBS domains of CNNM2, abrogates Mg2+ efflux and binding of ATP)
Names used: CNNM2

Vicente, J.B.; Colaco, H.G.; Sarti, P.; Leandro, P.; Giuffre, A. S-Adenosyl-L-methionine modulates CO and NO* binding to the human H2S-generating enzyme cystathionine beta-synthase (2016), J. Biol. Chem., 291, 572-581 .
Organisms: Homo sapiens
Protein: CBS (P35520)
Activators (+): S-adenosyl-L-methionine (AdoMet binding significantly enhances CBS inhibition by CO. NO radical binding to reduced CBS i also enhanced by AdoMet, although to a lesser as compared with CO. CO and NOradical binding is unchanged by AdoMet in a truncated form of CBS lacking the C-terminal regulatory domain)

Carballal, S.; Cuevasanta, E.; Yadav, P.K.; Gherasim, C.; Ballou, D.P.; Alvarez, B.; Banerjee, R. Kinetics of nitrite reduction and peroxynitrite formation by ferrous heme in human cystathionine beta-synthase (2016), J. Biol. Chem., 291, 8004-8013 .
Organisms: Homo sapiens
Protein: CBS (P35520)
Cofactors: heme (enzyme possesses a noncatalytic heme cofactor with cysteine and histidine as ligands. Nitrite is reduced by Fe(II)-CBS to form Fe(II)NO radical-CBS. Reoxidation of Fe(II)NO radical-CBS by O2 shows complex kinetic behavior and leads to peroxynitrite (ONOO-) formation)

Niu, W.; Wang, J.; Qian, J.; Wang, M.; Wu, P.; Chen, F.; Yan, S. Allosteric control of human cystathionine beta-synthase activity by a redox active disulfide bond (2018), J. Biol. Chem., 293, 2523-2533 .
Organisms: Homo sapiens
Function: physiological function (the central domain of CBS contains a 272CXXC275 motif which exists in oxidized and reduced states. The activity of reduced CBS is 2-3fold greater than that of the oxidized enzyme, and substitution of either cysteine in CXXC motif leads to a loss of redox sensitivity. The Cys272-Cys275 disulfide bond in CBS has a midpoint potential of -314 mV at pH 7.4. Stressing HEK-293 cells with dithiothreitol results in more reduced enzyme and a concomitant increase in H2S production in live HEK293 cells)

Gimenez-Mascarell, P.; Majtan, T.; Oyenarte, I.; Ereno-Orbea, J.; Majtan, J.; Klaudiny, J.; Kraus, J.P.; Martinez-Cruz, L.A. Crystal structure of cystathionine beta-synthase from honeybee Apis mellifera (2018), J. Struct. Biol., 202, 82-93 .
Organisms: Apis mellifera
Protein: CBS (Q2V0C9)
Activators (+): enzyme is not allosterically regulated by AdoMet
Crystal structure: to 3.2 A resolution, space group P212121

Majtan, T.; Pey, A.L.; Fernandez, R.; Fernandez, J.A.; Martinez-Cruz, L.A.; Kraus, J.P. Domain organization, catalysis and regulation of eukaryotic cystathionine beta-synthases (2014), PLoS ONE, 9, e105290 .
Organisms: Drosophila melanogaster, Homo sapiens, Saccharomyces cerevisiae
Function: physiological function (comparison of human, fruit fly and yeast enzymes. The fruit fly CBS and yeast CBS are not regulated by the allosteric activator of human CBS, S-adenosyl-L-methionine. The heme-containing Drosophila melanogaster CBS and human CBS show increased thermal stability and retention of the enzyme's catalytic activity) [Drosophila melanogaster]; physiological function (comparison of human, fruit fly and yeast enzymes. Truncation of human CBS and yeast CBS, i.e. deletion of the regulatory domains, results in enzyme activation and formation of dimers compared to native tetramers The fruit fly CBS and yeast CBS are not regulated by the allosteric activator of human CBS, S-adenosyl-L-methionine. compared to the yeast CBS, the heme-containing Drosophila melanogaster CBS and human CBS show increased thermal stability and retention of the enzyme's catalytic activity) [Saccharomyces cerevisiae]; physiological function (comparison of human, fruit fly and yeast enzymes. Truncation of human CBS and yeast CBS, i.e. deletion of the regulatory domains, results in enzyme activation and formation of dimers compared to native tetramers. Only the human enzyme is regulated by S-adenosylmethionine. The heme-containing Drosophila melanogaster CBS and human CBS show increased thermal stability and retention of the enzyme's catalytic activity) [Homo sapiens]
Cloning: expression in Escherichia coli [Drosophila melanogaster, Homo sapiens, Saccharomyces cerevisiae]

Ereno-Orbea, J.; Majtan, T.; Oyenarte, I.; Kraus, J.P.; Martinez-Cruz, L.A. Structural insight into the molecular mechanism of allosteric activation of human cystathionine beta-synthase by S-adenosylmethionine (2014), Proc. Natl. Acad. Sci. USA, 111, E3845-E3852 .
Organisms: Homo sapiens
Protein: CBS (P35520)
Activators (+): S-adenosyl-L-methionine (allosteric activator, in the presence of AdoMet, the autoinhibition exerted by the regulatory region is eliminated)
Crystal structure: structure of CBS with bound AdoMet. Binding of AdoMet triggers a conformational change in the Bateman module of the regulatory domain that favors its association with a Bateman module of the complementary subunit to form an antiparallel CBS module. In the presence of AdoMet, the autoinhibition exerted by the regulatory region is eliminated

Matoba, Y.; Yoshida, T.; Izuhara-Kihara, H.; Noda, M.; Sugiyama, M. Crystallographic and mutational analyses of cystathionine beta-synthase in the H2S-synthetic gene cluster in Lactobacillus plantarum (2017), Protein Sci., 26, 763-783 .
Organisms: Lactiplantibacillus plantarum, Lactiplantibacillus plantarum ATCC BAA-793
Protein: cbs (F9UT54) (bifunctional cystathionine beta-synthase EC 4.2.1.22 and O-acetyl-L-serine sulfhydrylase, EC 2.5.1.47) [Lactiplantibacillus plantarum, Lactiplantibacillus plantarum ATCC BAA-793]
Substrates and products: 2 L-cysteine -> (2R,2'R)-3,3'-sulfanediylbis(2-aminopropanoic acid) + H2S [Lactiplantibacillus plantarum, Lactiplantibacillus plantarum ATCC BAA-793]; L-cysteine + L-homocysteine -> L-cystathionine + H2S [Lactiplantibacillus plantarum, Lactiplantibacillus plantarum ATCC BAA-793]; O-acetyl-L-serine -> L-cysteine + acetate [Lactiplantibacillus plantarum, Lactiplantibacillus plantarum ATCC BAA-793]; O-acetyl-L-serine + H2O -> pyruvate + acetate + NH3 [Lactiplantibacillus plantarum, Lactiplantibacillus plantarum ATCC BAA-793]; O-acetyl-L-serine + L-homocysteine -> cystathionine + acetate [Lactiplantibacillus plantarum, Lactiplantibacillus plantarum ATCC BAA-793]
KM: 0.4 mM for L-homocysteine (formation of L-cystathionine, mutant E223G, pH 7.5, 37°C) [Lactiplantibacillus plantarum]; 0.54 mM for L-homocysteine (formation of L-cystathionine, wild-type, pH 7.5, 37°C) [Lactiplantibacillus plantarum]; 3 mM for L-cysteine (formation of L-cystathionine, mutant A70S, pH 7.5, 37°C) [Lactiplantibacillus plantarum]; 5.9 mM for L-cysteine (formation of L-cystathionine, wild-type, pH 7.5, 37°C) [Lactiplantibacillus plantarum]; 8.9 mM for L-cysteine (formation of (2R,2'R)-3,3'-sulfanediylbis(2-aminopropanoic acid), wild-type, pH 7.5, 37°C) [Lactiplantibacillus plantarum]; 20 mM for L-homocysteine (formation of L-cystathionine, mutant A70S, pH 7.5, 37°C) [Lactiplantibacillus plantarum]; 37 mM for L-cysteine (formation of (2R,2'R)-3,3'-sulfanediylbis(2-aminopropanoic acid), mutant E223G, pH 7.5, 37°C) [Lactiplantibacillus plantarum]; 37 mM for L-cysteine (formation of L-cystathionine, mutant E223G, pH 7.5, 37°C) [Lactiplantibacillus plantarum]
kcat: 0.022 s-1 for L-cysteine (formation of (2R,2'R)-3,3'-sulfanediylbis(2-aminopropanoic acid), mutant E223G, pH 7.5, 37°C) [Lactiplantibacillus plantarum]; 0.6 s-1 for L-cysteine (formation of L-cystathionine, mutant E223G, pH 7.5, 37°C) [Lactiplantibacillus plantarum]; 1.1 s-1 for L-cysteine (formation of (2R,2'R)-3,3'-sulfanediylbis(2-aminopropanoic acid), wild-type, pH 7.5, 37°C) [Lactiplantibacillus plantarum]; 2 s-1 for L-cysteine (formation of L-cystathionine, mutant A70S, pH 7.5, 37°C) [Lactiplantibacillus plantarum]; 7.6 s-1 for L-cysteine (formation of L-cystathionine, wild-type, pH 7.5, 37°C) [Lactiplantibacillus plantarum]
kcat/KM: 0.0006 mM-1 s-1 for L-cysteine (formation of (2R,2'R)-3,3'-sulfanediylbis(2-aminopropanoic acid), mutant E223G, pH 7.5, 37°C) [Lactiplantibacillus plantarum]; 0.12 mM-1 s-1 for L-cysteine (formation of (2R,2'R)-3,3'-sulfanediylbis(2-aminopropanoic acid), wild-type, pH 7.5, 37°C) [Lactiplantibacillus plantarum]; 0.15 mM-1 s-1 for L-homocysteine (formation of L-cystathionine, mutant A70S, pH 7.5, 37°C) [Lactiplantibacillus plantarum]; 0.83 mM-1 s-1 for L-homocysteine (formation of L-cystathionine, mutant E223G, pH 7.5, 37°C) [Lactiplantibacillus plantarum]; 1.3 mM-1 s-1 for L-cysteine (formation of L-cystathionine, wild-type, pH 7.5, 37°C) [Lactiplantibacillus plantarum]; 1.5 mM-1 s-1 for L-cysteine (formation of L-cystathionine, mutant A70S, pH 7.5, 37°C) [Lactiplantibacillus plantarum]; 8.9 mM-1 s-1 for L-cysteine (formation of L-cystathionine, mutant E223G, pH 7.5, 37°C) [Lactiplantibacillus plantarum]; 14 mM-1 s-1 for L-homocysteine (formation of L-cystathionine, wild-type, pH 7.5, 37°C) [Lactiplantibacillus plantarum]
Variants: A70S (residue at the substrate binding pocket, important for the H2S-generating activity) [Lactiplantibacillus plantarum]; E223G (residue at the substrate binding pocket, important for the H2S-generating activity) [Lactiplantibacillus plantarum]
Crystal structure: to 2.4 A resolution [Lactiplantibacillus plantarum]

Nandi, S.; Mishra, P. H2S and homocysteine control a novel feedback regulation of cystathionine beta synthase and cystathionine gamma lyase in cardiomyocytes (2017), Sci. Rep., 7, 3639 .
Organisms: Mus musculus
Expression: treatment with homocysteine upregulates cystathionine gamma lyase CSE but downregulates CBS whereas Na2S or H2S-donoer GYY4137 downregulates CSE but upregulates CBS in a dose-dependent manner. In the homocysteine-treated cardiomyocytes, CBS and miR-133a are downregulated and hypertrophy is induced
Source tissue: cardiomyocyte cell line; HL-1 cell
Application: medicine (treatment with homocysteine upregulates cystathionine gamma lyase CSE but downregulates CBS whereas Na2S or H2S-donoer GYY4137 downregulates CSE but upregulates CBS in a dose-dependent manner. In the homocysteine-treated cardiomyocytes, CBS and miR-133a are downregulated and hypertrophy is inducedIn vivo studies using CBS+/- mice, a model for hyperhomocysteinemia, and sibling CBS+/+ control mice revealed that deficiency of CBS upregulates cardiac CSE)